Mir143 Mir145a Mir145b PMID:29925839
Organism: Mus musculus
Type: Gene Ontology causal activity model

Steps, upstream to downstream:
1. activity of Mir143 [PMID 29925839]
   is causally upstream of or within, positive effect (+) hematopoietic stem cell proliferation [PMID 29925839]
2. activity of Mir143 [PMID 29925839]
   is causally upstream of or within, negative effect (-) step 3 (gene expression) [PMID 29925839]
3. gene expression
   input: Dab2 [PMID 29925839]
4. activity of Mir143 [PMID 29925839]
   is causally upstream of or within transforming growth factor beta receptor signaling pathway [PMID 29925839]
5. activity of Dab2 [PMID 29925839]
   is causally upstream of or within hematopoietic stem cell proliferation [PMID 29925839]
6. activity of Mir145a [PMID 29925839]
   is causally upstream of or within, positive effect (+) hematopoietic stem cell proliferation [PMID 29925839]
7. activity of Mir145b [PMID 29925839]
   is causally upstream of or within, positive effect (+) hematopoietic stem cell proliferation [PMID 29925839]
8. activity of Mir145a [PMID 29925839]
   is causally upstream of or within, negative effect (-) step 9 (gene expression) [PMID 29925839]
9. gene expression
   input: Dab2 [PMID 29925839]
10. activity of Mir145a [PMID 29925839]
   is causally upstream of or within transforming growth factor beta receptor signaling pathway [PMID 29925839]
11. activity of Mir145b [PMID 29925839]
   is causally upstream of or within, negative effect (-) step 12 (gene expression) [PMID 29925839]
12. gene expression
   input: Dab2 [PMID 29925839]
13. activity of Mir145b [PMID 29925839]
   is causally upstream of or within transforming growth factor beta receptor signaling pathway [PMID 29925839]

Gene products: Dab2, Mir143, Mir145a, Mir145b